TAS2R46: pathway-derived functional interactions
Reactome functional interaction network. Organism: Homo sapiens.

- TAS2R46 is functionally linked, without direction, to [same complex, shared input] GNAI1, GNAI2, GNAI3, GNAT3, GNB1, GNG2.
- TAS2R46 is functionally linked, without direction, to [same complex] GNB3, GNG13.
- TAS2R46 is inhibited by (-) [inhibition] GPSM1, GPSM3.